Relations of Homo sapiens 8-oxo-dAMP(2-) in HumanCyc, through Pathway Commons
Pathway Commons derived these pairs by rule from the database's reactions. Any PMIDs belong to those reactions, and may not test the pair.

8-oxo-dAMP(2-) is produced from 8-oxo-dADP.